# Crenolanib (USAN)
KEGG drug D10102

## Properties
* Formula: C26H29N5O2
* Exact mass: 443.2321
* Mol weight: 443.54

## Efficacy
* Antineoplastic, Receptor tyrosine kinase inhibitor

## Targets
* FLT3 (CD135)
* PDGFR

## Pathways of the targets
* MAPK signaling pathway (hsa04010)
* Pathways in cancer (hsa05200)

## Class
* Antineoplastic
* DG01918  Tyrosine kinase inhibitor
* DG01917  Receptor tyrosine kinase inhibitor

## Classification
* Drug groups > Antineoplastic > DG01918  Tyrosine kinase inhibitor > DG01917  Receptor tyrosine kinase inhibitor > DG01361  Crenolanib
* Target-based classification of drugs > Protein kinases > Receptor tyrosine kinases (RTK) > PDGFR family > PDGFR
* Target-based classification of drugs > Protein kinases > Receptor tyrosine kinases (RTK) > PDGFR family > FLT3 (CD135)

## Comment
* angiogenesis inhibitor
* Chemical structure group: DG01361

## Cross-references
* CAS: 670220-88-9
* PubChem: 135626820
* PDB-CCD: 6T2[PDBj]
* LigandBox: D10102
